Enterobacterial common antigen biosynthesis in Erwinia tasmaniensis (strain DSM 17950 / CFBP 7177 / CIP 109463 / NCPPB 4357 / Et1/99)

Class: Bacterial outer membrane biogenesis

Member: Probable ECA polymerase, gene wzyE (ETA_02070), UniProt B2VG51
  Location: Cell inner membrane; Multi-pass membrane protein
  Function: Probably involved in the polymerization of enterobacterial common antigen (ECA) trisaccharide repeat units.
  Evidence for the pathway: by sequence model
